ILF2 (interleukin enhancer binding factor 2, 45kDa)
Signalling relations curated in SPIKE. Organism: Homo sapiens.

- Upstream: ATM regulates (effect not stated) ILF2 by phosphorylation [Matsuoka 2007, PMID 17525332]
- Upstream: ATR regulates (effect not stated) ILF2 by phosphorylation. Stokes et al (Comb Lab) [Stokes 2007, PMID 18077418]
- Interacts with: MAP4K4 [PMID 14743216]; MAP3K14 (Y2H) [PMID 14743216, 17145710]; NFKB2 (Y2H) [PMID 14743216, 17145710]; SF3A2 [PMID 17332742]; SGSM2 (Y2H) [PMID 16169070, 17145710]; EEF1G (IP) [PMID 16189514]; ILF3 (IP) [PMID 16189514]; RELA (Y2H) [PMID 14743216, 17145710]